MST1
Organism: Homo sapiens
Modification: phosphorylation
Protein name: Hepatocyte growth factor-like protein

Substrates and sites (the sources may list a subunit or partner of the modifying enzyme):
1. H2BC3: Ser15 [KEA, PhosphoSite, SIGNOR, phosphoELM; PMID 12757711, 21212262]
2. PRKCA: Ser226 [SIGNOR, Sparser; PMID 26414765]; Thr228 [SIGNOR, Sparser; PMID 26414765]
3. STK4: Thr177 [KEA; PMID 12223493]; Thr183 [HPRD, KEA, PhosphoSite, SIGNOR, phosphoELM; PMID 11805089, 12223493]; Thr387 [KEA; PMID 12223493]